MNXR202649: reaction in the MetaNetX namespace

Reaction: (2S)-2-hydroxyhexanenitrile (MNXM1379838) = hydrogen cyanide (MNXM727657) + pentanal (MNXM730613)
Mass and charge balanced.

The same reaction in each source database:
- Rhea 77399: pentanal + hydrogen cyanide = (2S)-2-hydroxyhexanenitrile
